Organism: Streptococcus thermophilus (strain CNRZ 1066)

Sub-pathway: (S)-lactate from pyruvate
Step 1 of 1: L-lactate dehydrogenase, gene ldh (str1280), UniProt Q5LZ83, EC 1.1.1.27
  (S)-lactate + NAD(+) = pyruvate + NADH + H(+) [RHEA:23444]
  Regulation: Allosterically activated by fructose 1,6-bisphosphate (FBP).
  Location: Cytoplasm
  Function: Catalyzes the conversion of lactate to pyruvate.
  Evidence for the pathway: by sequence model

Pathway: pyruvate fermentation to lactate (fermentation) in Streptococcus thermophilus (strain CNRZ 1066).
